30-Hydroxy-11-oxo-beta-amyrin (cpd31153) in ModelSEED biochemistry

formula C30H48O3, charge 0, mass 456.3603; SMILES CC1(C)[C@@H](O)CC[C@]2(C)[C@H]3C(=O)C=C4[C@@H]5C[C@@](C)(CO)CC[C@]5(C)CC[C@@]4(C)[C@]3(C)CC[C@@H]12; InChIKey JCGXIYQLRYPHDG-DQOTWGJISA-N

Synonyms: (3beta)-3,30-dihydroxyolean-12-en-11-one; 3beta,30-dihydroxyolean-12-en-11-one; glycyrrhetol; olean-12-en-11-oxo-3beta,30-diol

KEGG C20510; ChEBI 71576

Formed in:
- NADPH + O2 + H+ + 11-Oxo-beta-amyrin => H2O + NADP + 30-Hydroxy-11-oxo-beta-amyrin (rxn40147, EC 1.14.13.173)
- O2 + 11-Oxo-beta-amyrin + reduced [NADPH--hemoprotein reductase] <=> H2O + H+ + 30-Hydroxy-11-oxo-beta-amyrin + oxidized [NADPH--hemoprotein reductase] (rxn50399)
Consumed in:
- NADPH + O2 + H+ + 30-Hydroxy-11-oxo-beta-amyrin => 2 H2O + NADP + Glycyrrhetaldehyde (rxn40148)
- O2 + 30-Hydroxy-11-oxo-beta-amyrin + reduced [NADPH--hemoprotein reductase] <=> 2 H2O + H+ + Glycyrrhetaldehyde + oxidized [NADPH--hemoprotein reductase] (rxn50400)